Organism: Bos taurus
Type: enzyme
EC: 3.5.1.2
General function: Translation, ribosomal structure and biogenesis
Specific function: ATP + L-glutamyl-tRNA(Gln) + L-glutamine = ADP + phosphate + L-glutaminyl-tRNA(Gln) + L-glutamate

## Associated metabolites
L-Glutamic acid; L-Glutamine

Protein: Glutamyl-tRNA(Gln) amidotransferase subunit A homolog (gene QRSL1, UniProt Q29RP9, BMDBP00850)